Pathway figure: Molecular mechanisms of BHD in suppressing neuroinflammation
Paper: Neuroprotective mechanisms of Buyang Huanwu decoction in ischemic stroke. Yuanyuan Qin, et al. Front Pharmacol. 2025;16(NA). PMC12500392, F2
Text mining of the figure suggests these Homo sapiens genes: NLRP3, MBTPS1, PIK3CA, PIK3CB, PIK3CD, PIK3CG, PIK3R3, PIK3R4, PIK3R5, PIK3R6, PIK3R1, PIK3R2, STS, PYCARD, AKT1, AKT2, AKT3, NFKB1, GSDMD, IL1A, IL1B, TNF, IL6

Caption: Molecular mechanisms of BHD in suppressing neuroinflammation. BHD alleviates neuroinflammation by inhibiting the NF-κB signaling pathway and its downstream molecules via activation of the S1P/S1PR1/PI3K/Akt axis. Concurrently, this inhibition suppresses NLRP3 inflammasome assembly and the activity of downstream pyroptosis effectors, thereby reducing the secretion of pro-inflammatory cytokines and attenuating inflammatory tissue damage
